Possible Homo sapiens genes, matched automatically to the figure's text: SMAD2, SMAD3, SMAD6, SMAD7, TRAF6, RHO, SMAD4, TF
Possible Mus musculus genes, matched automatically to the figure's text: Smad2, Smad3, Smad6, Smad7, Traf6, Rho, Smad4

Caption: TGF-β signaling through Smad-dependent and Smad-independent pathways. (A) Canonical pathway. TGF-β ligands activated TGF- βRI and TGF-βRII receptor complex recruits and phosphorylates the receptor specific Smad2/3. Hetero-oligomeric complex of Smad2/3- Smad4 translocates to the nucleus and binds to specific DNA sequence and interacts with transcription factors and cofactors to regulate transcription. The pathway is negatively regulated by the Smad6/7, which bind activated TGF-βRI, thereby preventing phosphorylation of Smad2/3, or recruit the E3 ubiquitine ligases to induce proteasomal degradation of the Smad2/3 (B) Noncanonical pathway. Smad-independent signaling. TGF-β can promote the activity of several signaling pathways other than Smad, including MAPKs, PI3K kinases, TRAF6- TAK1-p38/JNK, Rho-Rock, among others.
Paper: Targeting the Transforming Growth Factor-β Signaling in Cancer Therapy. Yhun Yhong Sheen, et al. Biomol Ther (Seoul). 2013 Sep 30;21(5):323-331. PMC3825194, F1
Pathway figure: TGFB signaling through Smad-dependent and Smad-independent pathways
